DCTN1-AS1 (Homo sapiens): relations recorded in Comparative Toxicogenomics Database

DCTN1-AS1 is affected by nickel atom [PMID 24768652, 25583101].